pro-diazepam
Homo sapiens, Comparative Toxicogenomics Database, MeSH C065249

Interactions in context:
- [BCHE protein co-treated with asoxime chloride co-treated with pro-diazepam co-treated with Atropine] results in decreased susceptibility to VX-agent (PMID 22981459)
